CTP:pyruvate 2-O-phosphotransferase
KEGG reaction R00572

Equation
CTP + Pyruvate <=> CDP + Phosphoenolpyruvate

Compounds
- Pyruvate (C00022, C3H4O3)
- CTP (C00063, C9H16N3O14P3)
- Phosphoenolpyruvate (C00074, C3H5O6P)
- CDP (C00112, C9H15N3O11P2)

Substrate-product pairs
- CTP / CDP (RC00002)
- Pyruvate / Phosphoenolpyruvate (RC00015)

Enzymes
- pyruvate kinase (EC 2.7.1.40)

Cross-references
- RHEA: 56955
